Epinephrine
Macaca fascicularis, Comparative Toxicogenomics Database, MeSH D004837

Epinephrine results in increased expression of mRNA:
- ADCY7, AGT, AGTR2, CCN2, CYCS, NPPB, SPP1 (PMID 19300450)

Epinephrine results in decreased expression of mRNA:
- AGTR1, CYCS, PPARGC1A, RYR2, TFAM (PMID 19300450)

Epinephrine affects the expression of mRNA:
- ATP2A2 (PMID 19300450)

Interactions in context:
- Metoprolol inhibits the reaction [Epinephrine results in increased expression of ADCY7 mRNA] (PMID 19300450)
- Metoprolol inhibits the reaction [Epinephrine results in increased expression of AGT mRNA] (PMID 19300450)
- Metoprolol inhibits the reaction [Epinephrine results in increased expression of ATP2A2 mRNA] (PMID 19300450)
- Metoprolol inhibits the reaction [Epinephrine results in increased expression of CYCS mRNA] (PMID 19300450)
- Metoprolol inhibits the reaction [Epinephrine results in decreased expression of PPARGC1A mRNA] (PMID 19300450)
- Metoprolol inhibits the reaction [Epinephrine results in increased expression of SPP1 mRNA] (PMID 19300450)
